Glycan: Binding domain for FGF2 in heparin/heparan sulfate
KEGG glycan G13063

Pathways:
Proteoglycans in cancer (map05205)

Comment:
(IdoA(2S)alpha1-4GlcNSalpha1-4) (IdoA(2R)alpha1-4GlcNSalpha1-4)2
R = -OH  or -OSO3
